Zinc finger FYVE domain-containing protein 9 (gene ZFYVE9, UniProt O95405, HMDBP14490); also called Mothers against decapentaplegic homolog-interacting protein, Novel serine protease, Receptor activation anchor, Smad anchor for receptor activation, Madh-interacting protein, NSP, hSARA

Organism: Homo sapiens
Specific function: Early endosomal protein that functions to recruit SMAD2/SMAD3 to intracellular membranes and to the TGF-beta receptor. Plays a significant role in TGF-mediated signaling by regulating the subcellular location of SMAD2 and SMAD3 and modulating the transcriptional activity of the SMAD3/SMAD4 complex. Possibly associated with TGF-beta receptor internalization.
Domains: FYVE (PF01363), DUF3480 (PF11979), SARA (PF11409)

Pathways:
Endocytosis (map04144); TGF-beta signaling pathway (map04350)

Associated metabolites:
TGF-beta

Gene Ontology:
Biological process: endocytosis; transforming growth factor beta receptor signaling pathway; endosomal transport
Cellular component: early endosome; protein-containing complex; early endosome membrane; intracellular membrane-bounded organelle; cytosol
Molecular function: metal ion binding; 1-phosphatidylinositol binding; protein domain specific binding

References:
PMID 15489334, PMID 16710414, PMID 18669648, PMID 14759258, PMID 10615055, PMID 23186163, PMID 24275569, PMID 9865696, PMID 12154125, PMID 9582421, PMID 11877415, PMID 15356634